Subunit: BBC3
Organism: Homo sapiens

Complexes listed under this subunit:
- BCL2A1, BBC3 [PDB; PDB:5uul]